Reaction class: N1a-N2b:*-C2b:C8y-C8y
KEGG reaction class RC01190 (atom-type changes at the reaction centre, the different atoms and the matched atoms)

## Substrate-product pairs
  1-(5'-Phosphoribosyl)-5-amino-4-imidazolecarboxamide / N-(5'-Phospho-D-1'-ribulosylformimino)-5-amino-1-(5''-phospho-D-ribosyl)-4-imidazolecarboxamide

## Reactions
  N-(5'-Phospho-D-1'-ribulosylformimino)-5-amino-1-(5''-phospho-D-ribosyl)-4-imidazolecarboxamide + L-Glutamine <=> D-erythro-1-(Imidazol-4-yl)glycerol 3-phosphate + 1-(5'-Phosphoribosyl)-5-amino-4-imidazolecarboxamide + L-Glutamate (R04558)
  N-(5'-Phospho-D-1'-ribulosylformimino)-5-amino-1-(5''-phospho-D-ribosyl)-4-imidazolecarboxamide + Ammonia <=> 1-(5'-Phosphoribosyl)-5-amino-4-imidazolecarboxamide + D-erythro-1-(Imidazol-4-yl)glycerol 3-phosphate + H2O (R12152)

## Pathways
  Histidine metabolism (rn00340)

## Orthologs
  imidazole glycerol-phosphate synthase [EC:4.3.2.10] (K01663)
  imidazole glycerol-phosphate synthase subunit HisF [EC:4.3.2.10] (K02500)
  imidazole glycerol-phosphate synthase subunit HisH [EC:4.3.2.10] (K02501)
